Reaction: CO2 + phosphatidylethanolamine dihexadec-9enoyl = phosphatidylserine dihexadec-9-enoyl
Not balanced or not checked.
Compounds:
- CO2 (MNXM13; chebi:16526), CO2, charge 0, SMILES O=C=O
- phosphatidylethanolamine dihexadec-9enoyl (MNXM1945; seedM:cpd15532)
- phosphatidylserine dihexadec-9-enoyl (MNXM92576; seedM:cpd15556)

The same reaction in each source database:
- ModelSEED: 2 H+ + phosphatidylserine dihexadec-9-enoyl = CO2 + phosphatidylethanolamine dihexadec-9enoyl

Names: Phosphatidylserine decarboxylase (n-C16:1); PSD161; phosphatidylserine decarboxylase
EC numbers: 4.1.1.65 (phosphatidylserine decarboxylase)
Source identifiers: ModelSEED rxn09201
MetaNetX MNXR135983
